Organism: Vigna radiata var. radiata (Mung bean) (Phaseolus aureus)

Sub-pathway: ethylene from S-adenosyl-L-methionine
Step 1 of 2: 1-aminocyclopropane-1-carboxylate synthase, gene ACS5, UniProt Q01912, EC 4.4.1.14
  S-adenosyl-L-methionine = 1-aminocyclopropane-1-carboxylate + S-methyl-5'-thioadenosine + H(+) [RHEA:21744]
  Cofactors: pyridoxal 5'-phosphate
  Function: Catalyzes the formation of 1-aminocyclopropane-1-carboxylate, a direct precursor of ethylene in higher plants.

Pathway: ethylene biosynthesis via S-adenosyl-L-methionine (alkene biosynthesis) in Vigna radiata var. radiata (Mung bean) (Phaseolus aureus).
